Compound: O-Feruloylgalactarate
KEGG compound C03156
Also called: O-Feruloylgalactaric acid; 2'-(E)-O-Feruloylgalactaric acid

Properties
  Formula: C16H18O11
  Exact mass: 386.0849
  Mol weight: 386.31

Reactions
  Feruloyl-CoA + D-Galactarate <=> CoA + O-Feruloylgalactarate (R03727, EC 2.3.1.130)

Cross-references
  PubChem: 6043
  ChEBI: 16590 52785
  NIKKAJI: J2.740.860E
